Regulog: HrsM - Desulfovibrionales
Species: Desulfovibrionales
Database: RegPrecise 3
Regulator family: LysR
Regulator type: Transcription factor
Genomes: Desulfovibrio desulfuricans G20 (2 genes); Desulfovibrio vulgaris Hildenborough (4 genes); Desulfovibrio vulgaris str. Miyazaki F (4 genes); Desulfohalobium retbaense DSM 5692 (3 genes); Desulfomicrobium baculatum DSM 4028 (7 genes); Desulfovibrio salexigens DSM 2638 (4 genes); Desulfovibrio magneticus RS-1 (1 genes)
Most common sites: TATCAGAATTCTTGATA, GATTGTATTTTTCTATC, CATCACCTTTTTCGATG, TATTGGGATATTCGATA, ATTCGATATATCCTATA, AATCACTTTTTTCTATC

Regulated gene orthologs, most conserved first:
- hrsM (transcriptional regulator, LysR family): 6 of 7 genomes (DVU1331, DvMF_0108, Dret_2037, Dbac_2747, Desal_1213, DMR_12480)
- hysB (periplasmic [NiFeSe] hydrogenase, small subunit): 5 of 7 genomes (Dde_2134, DVU1917, DvMF_0274, Dbac_1970, Desal_2050)
- hysA (periplasmic [NiFeSe] hydrogenase, large subunit, selenocysteine-containing): 5 of 7 genomes (Dde_2135, DVU1918, DvMF_0273, Dbac_1969, Desal_2049)
- selD (Selenide,water dikinase (EC 2.7.9.3); selenocysteine-containing): 4 of 7 genomes (DVU1332, DvMF_0107, Dret_2036, Dbac_2746)
